Organism: Homo sapiens

Regulation collected from pathway and interaction resources:
Binding partners, no direction known: CTTNBP2NL [HINT, IntAct; PMID 18782753, 33961781]; PPP2CA [HINT, IntAct; PMID 18782753, 19156129, 25531779, 26496610, 28330616, 33633399, 33961781, 35271311]; PPP2CB [HINT, IntAct; PMID 18782753, 25531779, 26496610, 33961781, 35271311]; STK24 [HINT, IntAct, SPIKE; PMID 18782753, 25531779, 32707033, 35271311, 17353931]; STK26 [HINT, IntAct; PMID 18782753, 32707033, 35271311]; TRAF3IP3 [HINT, IntAct, SPIKE; PMID 18782753, 33961781]

Intercellular roles and location: intracellular, transmembrane

Target: STRIP1
Identifier: Q5VSL9
Protein name: Striatin-interacting protein 1